Immune resistance in lung cancer and mechanism-driven breakthrough strategies
Advances in translational lung cancer research in 2025: a narrative review. Yuhan Xu, et al. Transl Lung Cancer Res. 2026 May 26;15(5). PMC13263839, F2

Mechanisms of immune resistance in lung cancer and mechanism-driven breakthrough strategies. The left panel illustrates the primary mechanisms of immune resistance in lung cancer, while the right panel presents corresponding intervention strategies. Regarding resistance mechanisms, tumor cells achieve immune evasion through multi-tiered pathways, including T-cell exhaustion, impaired antigen presentation, physical barriers formed by CAFs, enrichment of immune-suppressive cells, metabolic suppression, and immature or dysfunctional TLS. Mechanism-driven overcoming strategies encompass: (I) local vaccines to restore antigen presentation and immune priming; (II) chemoimmunotherapy; (III) bispecific antibodies for dual vascular-immune pathway reprogramming; (IV) anti-angiogenic therapies; and (V) TME remodeling. The overall emphasis is on transitioning from single PD-L1 axis therapy towards a precision immunotherapy framework of ‘multi-pathway synergistic regulation’. Created in BioRender. Xu Y. 2026. Available online: https://BioRender.com/fjleu3l. CAF, cancer-associated fibroblast; MDSC, myeloid-derived suppressor cell; MHC, major histocompatibility complex; ROS, reactive oxygen species; TAM, tumor-associated macrophage; TCR, T-cell receptor; TLS, tumor-associated lymphoid tissue; TME, tumor microenvironment; Treg, regulatory T cell

Candidate Homo sapiens genes, from OCR of the figure and alias matching: TRA, TRB, TRD, TRG, TBX1, HLA-C, IL10, TGFB1, TGFB2, TGFB3, TAM, STIM1, FUS
